Reaction: PMF (MNXM01) [side 1] + hydroquinone (MNXM376) [side 1] = PMF (MNXM01) [side 2] + hydroquinone (MNXM376) [side 2]
Mass and charge balanced. Transport between compartments.

The same reaction in each source database:
- BiGG: H+ [cytosol] + Hydroquinone [cytosol] = H+ [extracellular] + Hydroquinone [extracellular]
- ModelSEED: H+ [outside] + Quinol [outside] = H+ [inside] + Quinol [inside]
- ModelSEED: H+ [inside] + Quinol [inside] = H+ [outside] + Quinol [outside]

Names: Hydroquinone transport inout via proton symport; hydroquinone transport in/out via proton symport; HQNt6; hydroquinone transport in/out via proton symport (extracellular to periplasm); HQNt6ex; hydroquinone transport in/out via proton symport (periplasm); HQNt6pp

Source identifiers: BiGG HQNt6, ModelSEED rxn05678, ModelSEED rxn30291, ModelSEED rxn30292
MetaNetX MNXR100703
